A pathway curated in 3 organisms.

Sub-pathway: crotonoyl-CoA from L-glutamate
Step 1 of 5:
- NAD-specific glutamate dehydrogenase (EC 1.4.1.2), 2 proteins: L-glutamate + NAD(+) + H2O = 2-oxoglutarate + NH4(+) + NADH + H(+)
Step 3 of 5:
- Glutaconate CoA-transferase subunit A (EC 2.8.3.12), 1 protein: trans-glutaconate + acetyl-CoA = (2E)-glutaconyl-CoA + acetate
- Glutaconate CoA-transferase subunit B (EC 2.8.3.12), 1 protein: trans-glutaconate + acetyl-CoA = (2E)-glutaconyl-CoA + acetate
Step 4 of 5:
- (R)-2-hydroxyglutaryl-CoA dehydratase, subunit alpha (EC 4.2.1.167), 1 protein: (R)-2-hydroxyglutaryl-CoA = (2E)-glutaconyl-CoA + H2O
- (R)-2-hydroxyglutaryl-CoA dehydratase, subunit beta (EC 4.2.1.167), 1 protein: (R)-2-hydroxyglutaryl-CoA = (2E)-glutaconyl-CoA + H2O
- (R)-2-hydroxyglutaryl-CoA dehydratase activating ATPase (EC 3.6.1.-), 1 protein: ATP + H2O = ADP + phosphate + H(+)
Step 5 of 5:
- Glutaconyl-CoA decarboxylase subunit alpha (EC 7.2.4.5), 1 protein: (2E)-glutaconyl-CoA + Na(+)(in) + H(+) = (2E)-butenoyl-CoA + Na(+)(out) + CO2
- Glutaconyl-CoA decarboxylase subunit beta (EC 7.2.4.5), 1 protein: (2E)-glutaconyl-CoA + Na(+)(in) + H(+) = (2E)-butenoyl-CoA + Na(+)(out) + CO2
- Glutaconyl-CoA decarboxylase subunit gamma (EC 7.2.4.5), 1 protein: (2E)-glutaconyl-CoA + Na(+)(in) + H(+) = (2E)-butenoyl-CoA + Na(+)(out) + CO2
- Glutaconyl-CoA decarboxylase subunit delta (EC 7.2.4.5), 1 protein: (2E)-glutaconyl-CoA + Na(+)(in) + H(+) = (2E)-butenoyl-CoA + Na(+)(out) + CO2

Pathway: L-glutamate degradation via hydroxyglutarate pathway (amino-acid degradation).
